Candidate Homo sapiens genes, from OCR of the figure and alias matching: BDNF, MTOR, STS

Caption: Neuroplasticity mechanisms underlying behavioral improvements in ASD following ESDM intervention. Left panel: Molecular pathway of synaptic plasticity enhancement. ESDM intervention activates BDNF-TrkB signaling, triggering downstream RAS-MEX-ERK and PI3K-AKT-mTOR pathways that modulate glutamate/GABA balance and upregulate synaptic proteins and neuroplasticity-related genes. Right panel: Brain network remodeling across four levels: (1) enhanced DMN connectivity (medial prefrontal cortex, posterior cingulate cortex, temporoparietal junction); (2) normalized social cognition network (STS region, fusiform face area, amygdala); (3) optimized executive control network (dorsolateral prefrontal cortex, parietal cortex); (4) improved cortico-striatal circuit (prefrontal cortex, striatum, thalamus). Arrows indicate the progression from molecular mechanisms to large-scale network reorganization, contributing to behavioral improvements in social communication and cognitive function
Paper: Neuroplasticity mechanisms of NDBIs in autism: a review from brain connectivity to behavioral improvement. Pan Yan, et al. Eur J Med Res. 2026;31(NA). PMC12908337, F2
Pathway figure: Neuroplasticity mechanisms underlying behavioral improvements in ASD following ESDM intervention
